CDC6: pathway-derived functional interactions
Reactome functional interaction network. Organism: Homo sapiens.

CDC6 acts on [activation, same complex, shared input] ORC1, ORC2, ORC3, ORC4, ORC5, ORC6.
CDC6 acts on [activation] POLA1, POLA2, POLE, POLE2, POLE3, POLE4, PRIM1, PRIM2.
CDC6 is acted on by [catalysis, same complex, shared input] ATR, ATRIP, CCNE1, CDK2.
CDC6 is acted on by [catalysis] ADRM1, ANAPC1, ANAPC10, ANAPC11, ANAPC15, ANAPC16, ANAPC2, ANAPC4, ANAPC5, ANAPC7, CCNE2, CDC16, CDC23, CDC26, CDC27, FZR1, PSMA1, PSMA2, PSMA3, PSMA4, PSMA5, PSMA6, PSMA7, PSMB1, PSMB2, PSMB3, PSMB4, PSMB5, PSMB6, PSMB7, PSMC1, PSMC2, PSMC3, PSMC4, PSMC5, PSMC6, PSMD1, PSMD11, PSMD12, PSMD13, PSMD14, PSMD2, PSMD3, PSMD6, PSMD7, PSMD8, SEM1, UBE2C, UBE2D1, UBE2E1, UBE2S.
CDC6 is acted on by [expression control] SIN3A.
CDC6 is functionally linked, without direction, to [predicted, same complex, shared input] CDK4.
CDC6 is functionally linked, without direction, to [same complex, same reaction, shared input] MCM8.
CDC6 is functionally linked, without direction, to [same complex, shared input] CDC45, CDC7, CDT1, CLSPN, DBF4, HUS1, KIT-LIGAND, MCM10, MCM2, MCM3, MCM4, MCM5, MCM6, MCM7, ORC4L, ORC5L, RAD1, RAD17, RAD9A, RFC2, RFC3, RFC4, RFC5, RPA1, RPA2, RPA3, RPA4, RPS27A, TOPBP1, UBA52, UBB, UBC.